EC 7.2.4.5: glutaconyl-CoA decarboxylase (BRENDA)
BRENDA pathways: glutamate and glutamine metabolism; tryptophan metabolism
MetaCyc pathways: L-glutamate degradation V (via hydroxyglutarate); L-glutamate degradation XI (reductive Stickland reaction); crotonate fermentation (to acetate and cyclohexane carboxylate); glutaryl-CoA degradation
KEGG pathways: Benzoate degradation; Butanoate metabolism; Microbial metabolism in diverse environments

Protein in Acidaminococcus fermentans: ATCC 25085 [Buckel 1983, Wohlfarth 1986, Beatrix 1990, Buckel 1986a, Buckel 1986b, Buckel 1986c]; studied in [Braune 1999, Buckel 1982]; gcdA (Q06700) [Wendt 2003]; gcdA (Q06700), gcdB (Q9ZAA6), gcdC (Q9ZAA7), gcdD (Q9ZAA8) (Q06700 i.e. subunit GcdA, Q9ZAA6 .e. subunit GcdB, Q9ZAA7 .e. subunit GcdC, Q9ZAA8 .e. subunit GcdD) [Haertel 1996, Bendrat 1993]
Reaction and mechanism in Acidaminococcus fermentans: (2E)-4-carboxybut-2-enoyl-CoA + Na+[side 1] = (2E)-but-2-enoyl-CoA + CO2 + Na+[side 2] (stereochemistry) [Buckel 1986b]; (2E)-4-carboxybut-2-enoyl-CoA + Na+[side 1] = (2E)-but-2-enoyl-CoA + CO2 + Na+[side 2] (mechanism of carboxy-transfer) [Wendt 2003]
Natural substrates and products in Acidaminococcus fermentans: glutaconyl-CoA + Na+[side 1] -> but-2-enoyl-CoA + CO2 + Na+[side 2] [Buckel 1983, Wohlfarth 1986, Beatrix 1990, Buckel 1986a, Buckel 1986b, Buckel 1986c]; glutaconyal-CoA + Na+[side 1] -> crotonyl-CoA + CO2 + Na+[side 2] [Buckel 1982]
Substrates and products in Acidaminococcus fermentans: 4-carboxybut-2-enoyl-CoA + Na+[side 1] -> but-2-enoyl-CoA + CO2 + Na+[side 2] [Buckel 1983, Wohlfarth 1986, Beatrix 1990, Buckel 1986a, Buckel 1986b, Buckel 1986c]; enzyme catalyzes a 3H exchange of [2,4,4-3H]glutaconate with water when acetyl-CoA is present [Buckel 1986b]; not: 3-methylglutaconyl-CoA [Buckel 1986c]
Cofactors in Acidaminococcus fermentans: biotin (biotinyl enzyme) [Buckel 1983, Wohlfarth 1986, Beatrix 1990, Buckel 1986a, Buckel 1986b, Buckel 1986c]; biotin (Km: 40 mM) [Buckel 1986a]; Biocytin (may substitute for biotin, Km value 13 mM) [Bendrat 1993]; biotin (Km value 51 mM) [Bendrat 1993]
Metals and ions in Acidaminococcus fermentans: Na+ (required) [Wohlfarth 1986, Beatrix 1990, Buckel 1982]; Na+ (Km: 1 mM) [Beatrix 1990, Buckel 1986c]; Li+ (activates, Km: 100 mM) [Buckel 1986c]; Na+ (stimulates) [Buckel 1986c]; Na+ (activation by Na+ is inhibited by Li+) [Buckel 1986c]
Activators (+) in Acidaminococcus fermentans: biotin (biotinyl enzyme) [Buckel 1983, Wohlfarth 1986, Beatrix 1990, Buckel 1986a, Buckel 1986b, Buckel 1986c]; Triton X-100 (activates) [Buckel 1983]; Phospholipid (no stimulation) [Beatrix 1990]; biotin (Km: 40 mM) [Buckel 1986a]; Brij 35 (only Triton X-100 and Brij 35 are able to keep the enzyme in an active state at 20-30°C) [Buckel 1986c]; Triton X-100 (only Triton X-100 and Brij 35 are able to keep the enzyme in an active state at 20-30°C) [Buckel 1986c]
Inhibitors (-) in Acidaminococcus fermentans: Avidin [Buckel 1983, Buckel 1982]; with increasing chain length, sodium ions prevent inactivation, Li+ is ten times less effective than Na+ [Buckel 1986a]; Avidin (not: avidin biotin complex) [Buckel 1986c]; deoxycholate (at 20-30°C) [Buckel 1986c]; ethanol [Buckel 1986c]; N-Alkanols (concentration required for complete inactivation decreases N-dodecyl-N-dimethylaminoxide at 20-30°C) [Buckel 1986c]; N-ethylmaleimide [Buckel 1986c]; SDS (at 20-30°C) [Buckel 1986c]; Triton X-114 (at 20-30°C) [Buckel 1986c]; N-ethylmaleimide (Gcd holoenzyme loses half of its activity within 6 min, whereas the expressed GcdA requires 21 min) [Bendrat 1993]
Function in Acidaminococcus fermentans: physiological function (Acidaminococcus fermentans is able to ferment glutamate to ammonia, CO2, acetate, butyrate, and H2. H2 formation is dependent on Na+ in washed cells. According to the model, electrons, generated by NADH oxidation inside of the cytoplasmic membrane, reduce protons outside of the cytoplasmic membrane. The entire process can be driven by decarboxylation of glutaconyl-CoA, which consumes the protons released by NADH oxidation inside the cell. Hydrogen production commences exactly at those Na+ concentrations at which the electrogenic H+/Na+-antiporter glutaconyl-CoA decarboxylase is converted into a Na+/Na+ exchanger) [Haertel 1996]; physiological function (sodium-ion pump glutaconyl-CoA decarboxylase is composed of four subunits: GcdA, the carboxytransferase (65 kDa), GcdB, the carboxylyase (36 kDa), GcdC, the biotin carrier (24 kDa) and GcdD (14 kDa) of unknown function. The GcdA subunit catalyzes the biotin-dependent formation of crotonyl-CoA from glutaconyl-CoA) [Bendrat 1993]; physiological function (decarboxylation of glutaconyl-CoA to crotonyl-CoA is catalysed by a membrane-bound, biotin-dependent enzyme which requires Na+ for activity. The enzyme is able to convert the free energy of decarboxylation into a Na+ gradient) [Buckel 1982]
Localisation in Acidaminococcus fermentans: membrane (integral membrane protein) [Buckel 1983]; membrane [Wohlfarth 1986, Beatrix 1990, Buckel 1986c]
Subunits in Acidaminococcus fermentans: 1 * 120000-140000, alpha, contains biotin + 1 * 60000, beta, + 1 * 35000, gamma, hydrophobic, SDS-PAGE [Buckel 1983, Buckel 1986c]; x * 120000, alpha, biotin carrier + x * 60000, beta, transferase + x * 30000, gamma, sodium-dependent carboxybiotin decarboxylase, SDS-PAGE [Wohlfarth 1986]; x * 120000, alpha, biotin carrier + x * 60000, beta, carboxytransferase, carboxylase + x * 30000, gamma, sodium pump, SDS-PAGE [Buckel 1986a]; x * 65000, alpha, carboxytransferase, + x * 39000, beta, decarboxylase, + x * 14000, gamma, biotin carrier, + x * 12000, delta, membrane anchor, deduced from gene sequence, expression and purification of alpha leads to a homotrimer, SDS-PAGE [Braune 1999]; enzyme is composed of subunits GcdA (65 kDa), GcdB (36 kDa), GcdC (24 kDa) and GcdD (14 kDa), calculated from sequence [Bendrat 1993]
Molecular weight in Acidaminococcus fermentans: 35000 Da (1 * 120000-140000, alpha, contains biotin + 1 * 60000, beta, + 1 * 35000, gamma, hydrophobic, SDS-PAGE) [Buckel 1983, Buckel 1986c]; 60000 Da (1 * 120000-140000, alpha, contains biotin + 1 * 60000, beta, + 1 * 35000, gamma, hydrophobic, SDS-PAGE) [Buckel 1983, Buckel 1986c]; 30000 Da (x * 120000, alpha, biotin carrier + x * 60000, beta, transferase + x * 30000, gamma, sodium-dependent carboxybiotin decarboxylase, SDS-PAGE) [Wohlfarth 1986]; 60000 Da (x * 120000, alpha, biotin carrier + x * 60000, beta, transferase + x * 30000, gamma, sodium-dependent carboxybiotin decarboxylase, SDS-PAGE) [Wohlfarth 1986]; 120000 Da (x * 120000, alpha, biotin carrier + x * 60000, beta, transferase + x * 30000, gamma, sodium-dependent carboxybiotin decarboxylase, SDS-PAGE) [Wohlfarth 1986]; 30000 Da (x * 120000, alpha, biotin carrier + x * 60000, beta, carboxytransferase, carboxylase + x * 30000, gamma, sodium pump, SDS-PAGE) [Buckel 1986a]; 60000 Da (x * 120000, alpha, biotin carrier + x * 60000, beta, carboxytransferase, carboxylase + x * 30000, gamma, sodium pump, SDS-PAGE) [Buckel 1986a]; 120000 Da (x * 120000, alpha, biotin carrier + x * 60000, beta, carboxytransferase, carboxylase + x * 30000, gamma, sodium pump, SDS-PAGE) [Buckel 1986a]; in sucrose density gradient centrifugation the activity is recovered in 2 peaks: MW 470000, possibly dimer and MW 250000, possibly monomer [Buckel 1986c]; 12000 Da (x * 65000, alpha, carboxytransferase, + x * 39000, beta, decarboxylase, + x * 14000, gamma, biotin carrier, + x * 12000, delta, membrane anchor, deduced from gene sequence, expression and purification of alpha leads to a homotrimer, SDS-PAGE) [Braune 1999]; 14000 Da (x * 65000, alpha, carboxytransferase, + x * 39000, beta, decarboxylase, + x * 14000, gamma, biotin carrier, + x * 12000, delta, membrane anchor, deduced from gene sequence, expression and purification of alpha leads to a homotrimer, SDS-PAGE) [Braune 1999]; 39000 Da (x * 65000, alpha, carboxytransferase, + x * 39000, beta, decarboxylase, + x * 14000, gamma, biotin carrier, + x * 12000, delta, membrane anchor, deduced from gene sequence, expression and purification of alpha leads to a homotrimer, SDS-PAGE) [Braune 1999]; 65000 Da (x * 65000, alpha, carboxytransferase, + x * 39000, beta, decarboxylase, + x * 14000, gamma, biotin carrier, + x * 12000, delta, membrane anchor, deduced from gene sequence, expression and purification of alpha leads to a homotrimer, SDS-PAGE) [Braune 1999]
pH optimum in Acidaminococcus fermentans: 7 (assay at) [Buckel 1986c]
Temperature optimum in Acidaminococcus fermentans: 25 °C (assay at) [Buckel 1986c]
Thermal stability in Acidaminococcus fermentans: 37 °C (200 mM KCl: 50% loss of activity after 4 min, 200 mM NaCl: 10% loss of activity after 15 min) [Beatrix 1990]
Stability in Acidaminococcus fermentans: sodium ions specifically protect the gamma chain from tryptic digestion [Buckel 1983]
Storage in Acidaminococcus fermentans: -20°C, little loss of activity after 1 year [Buckel 1986c]
Organic solvents in Acidaminococcus fermentans: 1-butanol (concentration 2%, 50% loss of activity after 2 min) [Beatrix 1990]
Crystal structure in Acidaminococcus fermentans: subunit alpha, decarboxylase, in complex with glutaconyl-CoA, dimer [Wendt 2003]
Cloning in Acidaminococcus fermentans: four different subunits [Braune 1999]; expression in Escherichia coli [Bendrat 1993]

Protein in [Clostridium] symbiosum: studied in [Buckel 1983, Beatrix 1990, Buckel 1986c]; gcdA (B7TVP1) (subunit A) [Kress 2009]
Natural substrates and products in [Clostridium] symbiosum: glutaconyl-CoA + Na+[side 1] -> but-2-enoyl-CoA + CO2 + Na+[side 2] [Buckel 1983, Beatrix 1990, Buckel 1986c]
Substrates and products in [Clostridium] symbiosum: 4-carboxybut-2-enoyl-CoA + Na+[side 1] -> but-2-enoyl-CoA + CO2 + Na+[side 2] [Buckel 1983, Beatrix 1990, Buckel 1986c]; not: 3-methylglutaconyl-CoA [Buckel 1986c]
Cofactors in [Clostridium] symbiosum: biotin (biotinyl enzyme) [Buckel 1983, Beatrix 1990, Buckel 1986c]; biotin [Kress 2009]
Metals and ions in [Clostridium] symbiosum: Na+ (required) [Beatrix 1990]; Li+ (activates, Km: 100 mM) [Buckel 1986c]; Na+ (stimulates) [Buckel 1986c]; Na+ (activation by Na+ is inhibited by Li+) [Buckel 1986c]
Activators (+) in [Clostridium] symbiosum: biotin (biotinyl enzyme) [Buckel 1983, Beatrix 1990, Buckel 1986c]; Triton X-100 (activates) [Buckel 1983]; Phospholipid (no stimulation) [Beatrix 1990]; Brij 35 (only Triton X-100 and Brij 35 are able to keep the enzyme in an active state at 20-30°C) [Buckel 1986c]; Triton X-100 (only Triton X-100 and Brij 35 are able to keep the enzyme in an active state at 20-30°C) [Buckel 1986c]
Inhibitors (-) in [Clostridium] symbiosum: Avidin [Buckel 1983]; Avidin (not: avidin biotin complex) [Buckel 1986c]; deoxycholate (at 20-30°C) [Buckel 1986c]; ethanol [Buckel 1986c]; N-ethylmaleimide [Buckel 1986c]; SDS (at 20-30°C) [Buckel 1986c]; Triton X-114 (at 20-30°C) [Buckel 1986c]
Function in [Clostridium] symbiosum: physiological function (Gcd couples the biotin-dependent decarboxylation of glutaconyl-CoA with the generation of an electrochemical Na+ gradient) [Kress 2009]
Localisation in [Clostridium] symbiosum: membrane (integral membrane protein) [Buckel 1983]; membrane [Beatrix 1990, Buckel 1986c, Kress 2009]
Subunits in [Clostridium] symbiosum: heterotetramer (1 * 65000 + 1 * 35000 + 1 * 14000 + 1 * 12000, X-ray crystallography) [Kress 2009]
Molecular weight in [Clostridium] symbiosum: 12000 Da (1 * 65000 + 1 * 35000 + 1 * 14000 + 1 * 12000, X-ray crystallography) [Kress 2009]; 14000 Da (1 * 65000 + 1 * 35000 + 1 * 14000 + 1 * 12000, X-ray crystallography) [Kress 2009]; 35000 Da (1 * 65000 + 1 * 35000 + 1 * 14000 + 1 * 12000, X-ray crystallography) [Kress 2009]; 65000 Da (1 * 65000 + 1 * 35000 + 1 * 14000 + 1 * 12000, X-ray crystallography) [Kress 2009]; 232000 Da (gel filtration) [Kress 2009]
pH optimum in [Clostridium] symbiosum: 7 (assay at) [Buckel 1986c]
Temperature optimum in [Clostridium] symbiosum: 25 °C (assay at) [Buckel 1986c]
Thermal stability in [Clostridium] symbiosum: 37 °C (200 mM KCl: 50% loss of activity after 4 min, 200 mM NaCl: 10% loss of activity after 15 min) [Beatrix 1990]
Stability in [Clostridium] symbiosum: sodium ions specifically protect the gamma chain from tryptic digestion [Buckel 1983]
Crystal structure in [Clostridium] symbiosum: co-crystallization of the decarboxylase subunit GcdA with the substrate glutaconyl-CoA, the product crotonyl-CoA, and the substrate analogue glutaryl-CoA, sitting drop vapor diffusion method, using in 0.1 M sodium citrate, pH 5.6-6.5, 1 M ammonium phosphate, 27.5% (v/v) glycerol [Kress 2009]
Cloning in [Clostridium] symbiosum: expressed in Escherichia coli Rosetta (DE3) cells [Kress 2009]
Purification in [Clostridium] symbiosum: Strep-Tactin Sepharose column chromatography, Ni-NTA affinity chromatography, and avidin-biotin affinity chromatography [Kress 2009]
Names used in [Clostridium] symbiosum: GCD [Kress 2009]

Protein in Fusobacterium nucleatum: subsp. nucleatum [Beatrix 1990]; studied in [Buckel 1986c]
Natural substrates and products in Fusobacterium nucleatum: glutaconyl-CoA + Na+[side 1] -> but-2-enoyl-CoA + CO2 + Na+[side 2] [Beatrix 1990, Buckel 1986c]
Substrates and products in Fusobacterium nucleatum: 4-carboxybut-2-enoyl-CoA + Na+[side 1] -> but-2-enoyl-CoA + CO2 + Na+[side 2] [Beatrix 1990, Buckel 1986c]; not: 3-methylglutaconyl-CoA [Buckel 1986c]
Cofactors in Fusobacterium nucleatum: biotin (biotinyl enzyme) [Beatrix 1990, Buckel 1986c]
Metals and ions in Fusobacterium nucleatum: Na+ (required) [Beatrix 1990]; Na+ (Km: 3 mM) [Beatrix 1990]; Li+ (activates, Km: 100 mM) [Buckel 1986c]; Na+ (stimulates) [Buckel 1986c]; Na+ (activation by Na+ is inhibited by Li+) [Buckel 1986c]
Activators (+) in Fusobacterium nucleatum: biotin (biotinyl enzyme) [Beatrix 1990, Buckel 1986c]; Phospholipid (stimulates enzyme) [Beatrix 1990]; Brij 35 (only Triton X-100 and Brij 35 are able to keep the enzyme in an active state at 20-30°C) [Buckel 1986c]; Triton X-100 (only Triton X-100 and Brij 35 are able to keep the enzyme in an active state at 20-30°C) [Buckel 1986c]
Inhibitors (-) in Fusobacterium nucleatum: Avidin (not: avidin biotin complex) [Buckel 1986c]; ethanol [Buckel 1986c]; N-ethylmaleimide [Buckel 1986c]
Localisation in Fusobacterium nucleatum: membrane [Beatrix 1990, Buckel 1986c]
Subunits in Fusobacterium nucleatum: x * 65000 alpha, carboxytransferase + x * 33000, beta, carboxylyase + x * 19000, gamma, biotin carrier + x * 16000, probably carboxylyase, SDS-PAGE [Beatrix 1990]
Molecular weight in Fusobacterium nucleatum: 16000 Da (x * 65000 alpha, carboxytransferase + x * 33000, beta, carboxylyase + x * 19000, gamma, biotin carrier + x * 16000, probably carboxylyase, SDS-PAGE) [Beatrix 1990]; 19000 Da (x * 65000 alpha, carboxytransferase + x * 33000, beta, carboxylyase + x * 19000, gamma, biotin carrier + x * 16000, probably carboxylyase, SDS-PAGE) [Beatrix 1990]; 33000 Da (x * 65000 alpha, carboxytransferase + x * 33000, beta, carboxylyase + x * 19000, gamma, biotin carrier + x * 16000, probably carboxylyase, SDS-PAGE) [Beatrix 1990]; 65000 Da (x * 65000 alpha, carboxytransferase + x * 33000, beta, carboxylyase + x * 19000, gamma, biotin carrier + x * 16000, probably carboxylyase, SDS-PAGE) [Beatrix 1990]
pH optimum in Fusobacterium nucleatum: 7 (assay at) [Buckel 1986c]
Temperature optimum in Fusobacterium nucleatum: 25 °C (assay at) [Buckel 1986c]
Thermal stability in Fusobacterium nucleatum: 37 °C (200 mM KCl: 50% loss of activity after 4 min, 200 mM NaCl: 10% loss of activity after 15 min) [Beatrix 1990]
Stability in Fusobacterium nucleatum: requires Na+ for stability [Beatrix 1990]; unstable in the presence of buffers containing potassium [Beatrix 1990]
Storage in Fusobacterium nucleatum: -80°C, 24 h, 100 mM Na+, stable [Beatrix 1990]; 4°C, 24 h, 100 mM Na+, 50% loss of activity [Beatrix 1990]
Organic solvents in Fusobacterium nucleatum: 1-butanol (concentration 1%, 50% loss of activity after 1 min in presence of 200 mM KCl, 50% loss of activity after 3 min in presence of 200 mM NaCl) [Beatrix 1990]
Purification in Fusobacterium nucleatum: subsp. nucleatum [Beatrix 1990]

Protein in Peptoniphilus asaccharolyticus: studied in [Buckel 1983, Wohlfarth 1986, Beatrix 1990, Buckel 1986c]
Natural substrates and products in Peptoniphilus asaccharolyticus: glutaconyl-CoA + Na+[side 1] -> but-2-enoyl-CoA + CO2 + Na+[side 2] [Buckel 1983, Wohlfarth 1986, Beatrix 1990, Buckel 1986c]
Substrates and products in Peptoniphilus asaccharolyticus: 4-carboxybut-2-enoyl-CoA + Na+[side 1] -> but-2-enoyl-CoA + CO2 + Na+[side 2] [Buckel 1983, Wohlfarth 1986, Beatrix 1990, Buckel 1986c]; not: 3-methylglutaconyl-CoA [Buckel 1986c]
Cofactors in Peptoniphilus asaccharolyticus: biotin (biotinyl enzyme) [Buckel 1983, Wohlfarth 1986, Beatrix 1990, Buckel 1986c]
Metals and ions in Peptoniphilus asaccharolyticus: Na+ (required) [Wohlfarth 1986, Beatrix 1990]; Li+ (activates, Km: 100 mM) [Buckel 1986c]; Na+ (stimulates) [Buckel 1986c]; Na+ (activation by Na+ is inhibited by Li+) [Buckel 1986c]
Activators (+) in Peptoniphilus asaccharolyticus: biotin (biotinyl enzyme) [Buckel 1983, Wohlfarth 1986, Beatrix 1990, Buckel 1986c]; Triton X-100 (activates) [Buckel 1983]; Brij 35 (only Triton X-100 and Brij 35 are able to keep the enzyme in an active state at 20-30°C) [Buckel 1986c]; Triton X-100 (only Triton X-100 and Brij 35 are able to keep the enzyme in an active state at 20-30°C) [Buckel 1986c]
Inhibitors (-) in Peptoniphilus asaccharolyticus: Avidin [Buckel 1983]; Avidin (not: avidin biotin complex) [Buckel 1986c]; deoxycholate (at 20-30°C) [Buckel 1986c]; ethanol [Buckel 1986c]; N-ethylmaleimide [Buckel 1986c]; SDS (at 20-30°C) [Buckel 1986c]; Triton X-114 (at 20-30°C) [Buckel 1986c]
Localisation in Peptoniphilus asaccharolyticus: membrane (integral membrane protein) [Buckel 1983]; membrane [Wohlfarth 1986, Beatrix 1990, Buckel 1986c]
pH optimum in Peptoniphilus asaccharolyticus: 7 (assay at) [Buckel 1986c]
Temperature optimum in Peptoniphilus asaccharolyticus: 25 °C (assay at) [Buckel 1986c]
Thermal stability in Peptoniphilus asaccharolyticus: 37 °C (200 mM KCl: 50% loss of activity after 4 min, 200 mM NaCl: 10% loss of activity after 15 min) [Beatrix 1990]
Stability in Peptoniphilus asaccharolyticus: sodium ions specifically protect the gamma chain from tryptic digestion [Buckel 1983]

Protein in Syntrophus gentianae: studied in [Schocke 1999, Schoecke 1999]
Reaction and mechanism in Syntrophus gentianae: (2E)-4-carboxybut-2-enoyl-CoA + Na+[side 1] = (2E)-but-2-enoyl-CoA + CO2 + Na+[side 2] (energetics) [Schocke 1999]
Natural substrates and products in Syntrophus gentianae: glutaconyl-CoA + Na+[side 1] -> but-2-enoyl-CoA + CO2 + Na+[side 2] (i.e. glutaconyl-CoA; product: i.e. crotonyl-CoA) [Schocke 1999]; pathway of fermentative benzoate degradation [Schocke 1999]
Substrates and products in Syntrophus gentianae: 4-carboxybut-2-enoyl-CoA + Na+[side 1] -> but-2-enoyl-CoA + CO2 + Na+[side 2] (i.e. glutaconyl-CoA; product: i.e. crotonyl-CoA) [Schocke 1999]; (2E)-4-carboxybut-2-enoyl-CoA + Na+[side 1] -> (2E)-but-2-enoyl-CoA + CO2 + Na+[side 2] [Schoecke 1999]; glutaconyl-CoA, i.e. (2E)-4-carboxybut-2-enoyl-CoA is decarboxylated to crotonyl-CoA by a sodium-ion-dependent membrane-bound glutaconyl-CoA decarboxylase [Schoecke 1999]
Cofactors in Syntrophus gentianae: biotin [Schoecke 1999]
Metals and ions in Syntrophus gentianae: Na+ (required) [Schocke 1999]; Na+ (Km: 2.5 mM) [Schocke 1999]
Inhibitors (-) in Syntrophus gentianae: Avidin [Schocke 1999]; Avidin (0.4 mg/ml, 90% inhibition) [Schoecke 1999]
Specific activity in Syntrophus gentianae: 48 µmol/min/mg (cell free extract, pH 7.2, 22°C) [Schocke 1999]; 48 µmol/min/mg (pH 7.2, temperature not specified in the publication) [Schoecke 1999]
Localisation in Syntrophus gentianae: membrane (can be solubilized by 1% Trition X-100) [Schocke 1999]; membrane [Schoecke 1999]

Protein in Pseudomonas sp.: enzyme also decarboxylates glutaryl-CoA [Haertel 1993]
Natural substrates and products in Pseudomonas sp.: glutaconyl-CoA + Na+[side 1] -> but-2-enoyl-CoA + CO2 + Na+[side 2] [Haertel 1993]
Substrates and products in Pseudomonas sp.: 4-carboxybut-2-enoyl-CoA + Na+[side 1] -> but-2-enoyl-CoA + CO2 + Na+[side 2] [Haertel 1993]; glutaryl-CoA + Na+[side 1] -> butyryl-CoA + CO2 + Na+[side 2] [Haertel 1993]
Cofactors in Pseudomonas sp.: FAD (1.1 mol of FAD per subunit, Km: 0.00025 mM) [Haertel 1993]
Inhibitors (-) in Pseudomonas sp.: glutaryl-CoA (competitive to glutaconyl-CoA) [Haertel 1993]
Ki in Pseudomonas sp.: 0.0074 mM for glutaryl-CoA [Haertel 1993]
KM in Pseudomonas sp.: 3-5 mM for glutaryl-CoA (28°C, pH 7.5) [Haertel 1993]; 6-11 mM for glutaconyl-CoA (28°C, pH 7.5) [Haertel 1993]
Localisation in Pseudomonas sp.: soluble [Haertel 1993]
Subunits in Pseudomonas sp.: tetramer (4 * 41000, SDS-PAGE) [Haertel 1993]
Molecular weight in Pseudomonas sp.: 41000 Da (4 * 41000, SDS-PAGE) [Haertel 1993]; 170000 Da (gel filtration) [Haertel 1993]

Protein in Clostridium tetanomorphum: studied in [Buckel 1983]
Natural substrates and products in Clostridium tetanomorphum: glutaconyl-CoA + Na+[side 1] -> but-2-enoyl-CoA + CO2 + Na+[side 2] [Buckel 1983]
Substrates and products in Clostridium tetanomorphum: 4-carboxybut-2-enoyl-CoA + Na+[side 1] -> but-2-enoyl-CoA + CO2 + Na+[side 2] [Buckel 1983]
Cofactors in Clostridium tetanomorphum: biotin (biotinyl enzyme) [Buckel 1983]
Activators (+) in Clostridium tetanomorphum: biotin (biotinyl enzyme) [Buckel 1983]; Triton X-100 (activates) [Buckel 1983]
Inhibitors (-) in Clostridium tetanomorphum: Avidin [Buckel 1983]
Localisation in Clostridium tetanomorphum: membrane (integral membrane protein) [Buckel 1983]
Stability in Clostridium tetanomorphum: sodium ions specifically protect the gamma chain from tryptic digestion [Buckel 1983]

Protein in Syntrophus gentianae DSM 8423: studied in [Schoecke 1999]
Substrates and products in Syntrophus gentianae DSM 8423: (2E)-4-carboxybut-2-enoyl-CoA + Na+[side 1] -> (2E)-but-2-enoyl-CoA + CO2 + Na+[side 2] [Schoecke 1999]; glutaconyl-CoA, i.e. (2E)-4-carboxybut-2-enoyl-CoA is decarboxylated to crotonyl-CoA by a sodium-ion-dependent membrane-bound glutaconyl-CoA decarboxylase [Schoecke 1999]

Protein in [Clostridium] symbiosum HB25: gcdA (B7TVP1) (subunit A) [Kress 2009]

Protein in Acidaminococcus fermentans DSM 20731: gcdA (Q06700), gcdB (Q9ZAA6), gcdC (Q9ZAA7), gcdD (Q9ZAA8) (Q06700 i.e. subunit GcdA, Q9ZAA6 .e. subunit GcdB, Q9ZAA7 .e. subunit GcdC, Q9ZAA8 .e. subunit GcdD) [Haertel 1996, Bendrat 1993]

References:
[Haertel 1993] Haertel, U.; Eckel, E.; Koch, J.; Fuchs, G.; Linder, D.; Buckel, W. Purification of glutaryl-CoA dehydrogenase from Pseudomonas sp., an enzyme involved in the anaerobic degradation of benzoate (1993), Arch. Microbiol., 159, 174-181.
[Buckel 1983] Buckel, W.; Semmler, R. Purification, characterisation and reconstitution of glutaconyl-CoA decarboxylase, a biotin-dependent sodium pump from anaerobic bacteria (1983), Eur. J. Biochem., 136, 427-434.
[Wohlfarth 1986] Wohlfarth, G.; Buckel, P.; Buckel, W. On the structure and function of glutaconyl-CoA, a biotin dependent sodium pump from anaerobic bacteria (1986), Prog. Biotechnol., 2, 111-116.
[Beatrix 1990] Beatrix, B.; Bendrat, K.; Rospert, S.; Buckel, W. The biotin-dependent sodium ion pump glutaconyl-CoA decarboxylase from Fusobacterium nucleatum (subsp. nucleatum) (1990), Arch. Microbiol., 154, 362-369.
[Buckel 1986a] Buckel, W.; Liedke, H. The sodium pump glutaconyl-CoA decarboxylase from Acidaminococcus fermentans. Specific cleavage by n-alkanols (1986), Eur. J. Biochem., 156, 251-257.
[Buckel 1986b] Buckel, W. Substrate stereochemistry of the biotin-dependent sodium pump glutacoynl-CoA decarboxylase from Acidaminococcus fermentans (1986), Eur. J. Biochem., 156, 259-263.
[Buckel 1986c] Buckel, W. Biotin-dependent decarboxylases as bacterial sodium pumps: Purification and reconstitution of glutaconyl-CoA decarboxylase from Acidaminococcus fermentans (1986), Methods Enzymol., 125, 547-558.
[Braune 1999] Braune, A.; Bendrat, K.; Rospert, S.; Buckel, W. The sodium ion translocating glutaconyl-CoA decarboxylase from Acidaminococcus fermentans: cloning and function of the genes forming a second operon (1999), Mol. Microbiol., 31, 473-487.
[Schocke 1999] Schocke, L.; Schink, B. Energetics and biochemistry of fermentative benzoate degradation by Syntrophus gentianae (1999), Arch. Microbiol., 171, 331-337.
[Wendt 2003] Wendt, K.S.; Schall, I.; Huber, R.; Buckel, W.; Jacob, U. Crystal structure of the carboxyltransferase subunit of the bacterial sodium ion pump glutaconyl-coenzyme A decarboxylase (2003), EMBO J., 22, 3493-3502.
[Kress 2009] Kress, D.; Bruegel, D.; Schall, I.; Linder, D.; Buckel, W.; Essen, L.O. An asymmetric model for Na+-translocating glutaconyl-CoA decarboxylases (2009), J. Biol. Chem., 284, 28401-28409.
[Haertel 1996] Haertel, U.; Buckel, W. Sodium ion-dependent hydrogen production in Acidaminococcus fermentans (1996), Arch. Microbiol., 166, 350-356 .
[Schoecke 1999] Schoecke, L.; Schink, B. Energetics and biochemistry of fermentative benzoate degradation by Syntrophus gentianae (1999), Arch. Microbiol., 171, 331-337 .
[Bendrat 1993] Bendrat, K.; Buckel, W. Cloning, sequencing and expression of the gene encoding the carboxytransferase subunit of the biotin-dependent Na+ pump glutaconyl-CoA decarboxylase from Acidaminococcus fermentans in Escherichia coli (1993), Eur. J. Biochem., 211, 697-702 .
[Buckel 1982] Buckel, W.; Semmler, R. A biotin-dependent sodium pump glutaconyl-CoA decarboxylase from Acidaminococcus fermentans (1982), FEBS Lett., 148, 35-38 .